A KEGG ortholog group

[Functional classification]
* KEGG Orthology (KO) > Brite Hierarchies > Protein families: genetic information processing > Transcription factors
* Transcription factors > Prokaryotic type > Helix-turn-helix > LysR family

Name of this ortholog: LysR family transcriptional regulator, regulator for metE and metH
KEGG ortholog K03576
Symbol: metR

[Genes in model organisms]
* Escherichia coli K-12 MG1655: metR
* Pseudomonas aeruginosa PAO1: metR

[Cross-references]
* COG: COG0583
